A compound

## Properties
* Formula: C28H34O9
* Exact mass: 514.2203
* Mol weight: 514.56

This compound is Gomisin F.
KEGG compound C17818

## Cross-references
* PubChem: 163311832
* KNApSAcK: C00047904
